Organism: Shigella boydii serotype 4 (strain Sb227)

Sub-pathway: phosphatidylglycerol from CDP-diacylglycerol
Step 1 of 2: CDP-diacylglycerol--glycerol-3-phosphate 3-phosphatidyltransferase, gene pgsA (SBO_1094), UniProt Q322L9, EC 2.7.8.5
  a CDP-1,2-diacyl-sn-glycerol + sn-glycerol 3-phosphate = a 1,2-diacyl-sn-glycero-3-phospho-(1'-sn-glycero-3'-phosphate) + CMP + H(+) [RHEA:12593]
  Location: Cell inner membrane; Multi-pass membrane protein
  Evidence for the pathway: by sequence model

Pathway: phosphatidylglycerol biosynthesis (phospholipid metabolism) in Shigella boydii serotype 4 (strain Sb227).
